SynGO synapse annotation of Eef2k
GO-CAM causal activity model. Organism: Rattus norvegicus.
Rationale: Fig.2: "eEF2 phosphorylation by eEF2K plays a key role in remodeling spine morphology" Fig.3: "eEF2 phosphorylation by eEF2K regulates synapse morphology" Fig.4: "Activity regulates eEF2K-dependent spine morphogenesis" Fig.5: "eEF2 phosphorylation by eEF2K regulates local protein synthesis" Fig.6: "Neuronal activity modulates BDNF protein and transcripts in a biphasic manner, through the eEF2-eEF2K pathway" Fig.7: "Activity modulates BDNF synthesis in dendrites" Fig.8: "BDFN overexpression rescues spine phenotype due to eEF2K knock-down". Experimental description: - "Hippocampal neuron cultures were prepared from 18- to 19-d-old rat embryos from Charles River." - "rat eEF2K mRNA (GenBank accession number NM_007908)"

Annotated activities:
1. activity of Eef2k [RNAi, cell fractionation, cell-based assay, confocal microscopy, over expression analysis, qualitative western immunoblotting: PMID 20427644]
   part of: regulation of translation at postsynapse (occurs in glutamatergic synapse (part of hippocampal formation)) [PMID 20427644]

Gene products: Eef2k